MNXR148812: biotin:apo-[propionyl-CoA:carbon-dioxide ligase (ADP-forming)]

Reaction: diphosphate (MNXM11) + AMP (MNXM728294) + [Propionyl-CoA:carbon-dioxide ligase (ADP-forming)] (MNXM728981) = biotin (MNXM304) + ATP (MNXM3) + Apo-[propionyl-CoA:carbon-dioxide ligase (ADP-forming)] (MNXM729231)
Mass and charge balanced.
Compounds:
- diphosphate (MNXM11; chebi:33019), HO7P2, charge -3, SMILES [H]OP(=O)([O-])OP(=O)([O-])[O-]
- AMP (MNXM728294; chebi:456215), C10H12N5O7P, charge -2, SMILES NC1=NC=NC2=C1N=CN2[C@@H]1O[C@H](COP(=O)([O-])[O-])[C@@H](O)[C@H]1O
- [Propionyl-CoA:carbon-dioxide ligase (ADP-forming)] (MNXM728981; keggC:C04727), C17H27N5O4S*2, charge 0, SMILES [*]NC(=O)[C@H](CCCCNC(=O)CCCC[C@@H]1SCC2NC(=O)NC21)NC([*])=O
- biotin (MNXM304; chebi:57586), C10H15N2O3S, charge -1, SMILES O=C([O-])CCCC[C@@H]1SC[C@@H]2NC(=O)N[C@@H]21
- ATP (MNXM3; chebi:30616), C10H12N5O13P3, charge -4, SMILES NC1=NC=NC2=C1N=CN2[C@@H]1O[C@H](COP(=O)([O-])OP(=O)([O-])OP(=O)([O-])[O-])[C@@H](O)[C@H]1O
- Apo-[propionyl-CoA:carbon-dioxide ligase (ADP-forming)] (MNXM729231; keggC:C04763), C7H13N3O2*2, charge 0, SMILES [*]NC(=O)[C@H](CCCCN)NC([*])=O
EC numbers: 6.3.4.10 (biotin--[propionyl-CoA-carboxylase (ATP-hydrolyzing)] ligase)

The same reaction in each source database:
- KEGG R04582 (biotin:apo-[propionyl-CoA:carbon-dioxide ligase (ADP-forming)]): ATP + Biotin + Apo-[propionyl-CoA:carbon-dioxide ligase (ADP-forming)] <=> AMP + Diphosphate + [Propionyl-CoA:carbon-dioxide ligase (ADP-forming)]
